A KEGG ortholog group

## Pathways
- Pathogenic Escherichia coli infection (map05130)

## Functional classification
- KEGG Orthology (KO) > Brite Hierarchies > Protein families: genetic information processing > Membrane trafficking
- Membrane trafficking > Endoplasmic reticulum (ER) - Golgi transport > Forward pathways > p24 family proteins

The ortholog described above: p24 family protein delta-1
KEGG ortholog K20352
Symbol: TMED10, ERV25

## Genes in model organisms
- Homo sapiens (human): TMED10
- Mus musculus (house mouse): Tmed10-ps, Tmed10
- Drosophila melanogaster (fruit fly): bai
- Caenorhabditis elegans (nematode): tmed-10
- Saccharomyces cerevisiae (budding yeast): ERV25
- Arabidopsis thaliana (thale cress): AT1G09580, AT1G14010, p24delta5, AT1G26690, AT1G57620, AT1G69460, AT2G03290, AT3G10780, AT3G29070
- Rattus norvegicus (rat): Tmed10
- Danio rerio (zebrafish): tmed10
- Schizosaccharomyces pombe (fission yeast): erv25
- Oryza sativa japonica (Japanese rice): 107277290, 4332955, 4340456, 4344005, 4347237, 9270833

## Cross-references
- TC: 9.B.188

## References
- Chen F et al. TMP21 is a presenilin complex component that modulates gamma-secretase but not epsilon-secretase activity. Nature 440:1208-12 (2006) doi:10.1038/nature04667
- Belden WJ and Barlowe C. Erv25p, a component of COPII-coated vesicles, forms a complex with Emp24p that is required for efficient endoplasmic reticulum to Golgi transport. J Biol Chem 271:26939-46 (1996) PMID:8900179
